Text mining of the figure suggests these Homo sapiens genes: CHRNA4, CHRNB2, P2RX7, CHRM3, PDE8B, GABRA5, ACHE, INSR, HTR7, NOS2, MMP2, CDK1, FGFR1, CHRM2, PDE4D, HTR2A, HTR6, FGFR3, PDGFRB, FYN, NOS3, SLC6A4, HTR2C, CSF1R, ERBB2, DRD1, CYP2D6, HTR4, CCND1, KIT, MTOR, DRD2, HTR1A, CXCR2, AKT1, ADRB2, ALOX5, NOS1, NTRK2, SLC18A2, MAOA, MMP9, CCR5, NTRK1, GSK3B, CASP3, MAPK10, DRD3, PTGS2, ABL1, DRD4, SLC6A3, GRIN2B, NTRK3, CDK5, PSEN1, CASP1, PARP1, MMP3, PSEN2, CAPN1, EIF2AK3, PSENEN, APH1B, NCSTN, ADAM17, MME

Caption: Target-enriched KEGG pathway network for UR alkaloids against AD. Red nodes represent enriched KEGG pathways, and brown nodes represent target proteins.
Paper: The Main Alkaloids in Uncaria rhynchophylla and Their Anti-Alzheimer’s Disease Mechanism Determined by a Network Pharmacology Approach. Peng Zeng, et al. Int J Mol Sci. 2021 Apr;22(7):3612. PMC8036964, F7
Pathway figure: Target-enriched KEGG pathway network for UR alkaloids against AD
